Category: ion channel
Organism: Homo sapiens
Source: HGNC, functional category of intercellular communication

Members (172):
- ASIC1, ASIC2, ASIC3, ASIC4, ASIC5, CACNA1A, CACNA1B, CACNA1C, CACNA1D, CACNA1E, CACNA1F, CACNA1G, CACNA1H, CACNA1I, CACNA1S, CACNA2D1, CACNA2D2, CACNA2D3, CACNA2D4, CATSPER1, CATSPER2, CATSPER3, CATSPER4, CFTR, CNGA1, CNGA2, CNGA3, CNGA4, CNGB1, CNGB3, DPP10, DPP6, HCN1, HCN2, HCN3, HCN4, HVCN1, KCNA1, KCNA10, KCNA2, KCNA3, KCNA4, KCNA5, KCNA6, KCNA7, KCNB1, KCNB2, KCNC1, KCNC2, KCNC3
- KCNC4, KCND1, KCND2, KCND3, KCNE1, KCNE2, KCNE3, KCNE4, KCNE5, KCNF1, KCNG1, KCNG2, KCNG3, KCNG4, KCNH1, KCNH2, KCNH3, KCNH4, KCNH5, KCNH6, KCNH7, KCNH8, KCNIP2, KCNK1, KCNK10, KCNK12, KCNK13, KCNK15, KCNK16, KCNK17, KCNK18, KCNK2, KCNK3, KCNK4, KCNK5, KCNK6, KCNK7, KCNK9, KCNMA1, KCNMB1, KCNMB2, KCNMB3, KCNMB4, KCNN1, KCNN2, KCNN3, KCNN4, KCNQ1, KCNQ2, KCNQ3
- KCNQ4, KCNQ5, KCNS1, KCNS2, KCNS3, KCNT1, KCNT2, KCNU1, KCNV1, KCNV2, LRRC8A, LRRC8B, LRRC8C, LRRC8D, LRRC8E, MCOLN2, MCOLN3, NALCN, ORAI1, ORAI2, ORAI3, PKD2, PKD2L1, PKD2L2, SCN10A, SCN11A, SCN1A, SCN1B, SCN2A, SCN2B, SCN3A, SCN3B, SCN4A, SCN4B, SCN5A, SCN8A, SCN9A, SCNN1A, SCNN1B, SCNN1D, SCNN1G, TMC1, TMC2, TMC3, TMC4, TMC5, TMC7, TRPA1, TRPC1, TRPC3
- TRPC4, TRPC5, TRPC6, TRPC7, TRPM1, TRPM2, TRPM3, TRPM4, TRPM5, TRPM6, TRPM7, TRPM8, TRPV1, TRPV2, TRPV3, TRPV4, TRPV5, TRPV6, TTYH1, TTYH2, TTYH3, ZACN